Candidate Homo sapiens genes, from OCR of the figure and alias matching: MT-CYB, COPE, MT-ND2, MT-ND4, MT-ND3, MT-ND6, NDUFS3, NDUFV3, NDUFS2, NDUFS4, NDUFA11, NDUFA10, SDHA, SDHB, SDHC, SDHD, SI, COX10, COX17, COX11

Caption: Oxidative phosphorelation metabolic pathway. This represents one of the 14 metabolic pathways identified in this study and is associated with the production of respiratory energy in mitochondria, a power house of the cell. Cytochrome c oxidase subunit 1 (EC: 1.9.3.1; Additional file ), the enzyme encoded by sorghum gene cox1 was identified to be involved in the catalytic reaction of the final step of protein complex (complex IV) in the electron transport chain. In addition, inorganic diphosphatase (EC: 3.6.1.1; Additional file ) was identified to be involved in the electron transport system by catalysing the conversion of diphosphate into monophosphate. This enzyme controls the amount of inorganic phosphate (Pi) that should be coupled with adenosine dinucleotide phosphate (ADP) in the last step of oxidative phosphorylation, a phenomenon thought to be involved in counteracting an imbalance of reactive oxygen species caused by drought stress
Paper: An integrated and comparative approach towards identification, characterization and functional annotation of candidate genes for drought tolerance in sorghum (Sorghum bicolor (L.) Moench). Adugna Abdi Woldesemayat, et al. BMC Genet. 2017;18:119. PMC5741957, F3
Pathway figure: Oxidative phosphorelation metabolic pathway
